MNXR134337: 4-Coumarate:oxygen oxidoreductase

Reaction: (E)-4-coumarate (MNXM1370019) + O2 (MNXM735438) = (E)-caffeate (MNXM1370997) + H2O (WATER)
Not balanced or not checked.
Compounds:
- (E)-4-coumarate (MNXM1370019; chebi:12876), C9H7O3, charge -1, SMILES O=C([O-])/C=C/C1=CC=C(O)C=C1
- O2 (MNXM735438; chebi:15379), O2, charge 0, SMILES O=O
- (E)-caffeate (MNXM1370997; chebi:57770), C9H7O4, charge -1, SMILES O=C([O-])/C=C/C1=CC(O)=C(O)C=C1
- H2O (WATER; mnx:WATER), H2O, charge 0, SMILES [H]O[H]
EC numbers: 1.14.18.1 (tyrosinase)

The same reaction in each source database:
- ModelSEED rxn02116 (4-Coumarate:oxygen oxidoreductase; R_R02950_c): O2 + 2 H+ + 4-Coumarate = H2O + Caffeate
